A human gene variant entry

Variations:
- mutations; OmimVar: 172460

Networks:
- Folate metabolism (nt06038)

Diseases:
- Neural tube defects, folate-sensitive (H00262)

The variant described above: MTHFD1 deficiency
KEGG variant 4522v1, Homo sapiens
Type: Loss of function
Gene: MTHFD1  methylenetetrahydrofolate dehydrogenase, cyclohydrolase and formyltetrahydrofolate synthetase 1

References:
- De Marco P et al. Evaluation of a methylenetetrahydrofolate-dehydrogenase 1958G>A polymorphism for neural tube defect risk. J Hum Genet 51:98-103 (2006) PMID:16315005
